Relations of Homo sapiens ERI3 in Comparative Toxicogenomics Database, through Pathway Commons
This database curates links between chemicals and genes. Its gene-to-gene pairs are inferred by rule, often only because both genes are linked to the same chemical, so the cited papers may not show a direct effect.

ERI3 has its expression controlled by INS [PMID 28628672].
ERI3 has its state changed by AQP7 [PMID 11972053, 32406909]; AQP9 [PMID 11972053, 19341753, 32406909]; AS3MT [PMID 28537708, 32406909]; CTSL [PMID 23968587, 32406909]; GSTO1 [PMID 16930657, 32406909]; OGA; PNP [PMID 12928150, 19248796, 32406909]; SLCO1B1 [PMID 16479312, 32406909].
ERI3 is affected by 3-isobutyl-1-methyl-7H-xanthine [PMID 28628672]; 4,4'-sulfonyldiphenol [PMID 31601247]; Bisphenol B [PMID 34186270]; CGP 52608 [PMID 28238834]; aflatoxin B1 [PMID 30157460]; arsenite(3-) [PMID 32406909]; benzo[a]pyrene [PMID 30157460]; benzo[e]pyrene [PMID 30157460]; bisphenol F [PMID 28628672, 34186270]; dexamethasone [PMID 28628672]; enzyme inhibitor [PMID 23301498]; fulvestrant [PMID 31601247]; indometacin [PMID 28628672]; methapyrilene [PMID 30157460]; sodium arsenite [PMID 34032870]; sunitinib [PMID 31533062].
ERI3 is in a complex with G3BP1; RORA.